WNT2B: innate immunity interactions
Curated in InnateDB. Organism: Homo sapiens.

WNT2B physically associates with FZD4 (physical association). competition binding, fibroblast, kidney, PMID 21856951